MNXR202762: fructosyl amine oxidase (fructosamine-forming)

Reaction: (1-deoxy-D-fructos-1-yl)amine + an aldehyde + H2O2 = an N-(1-deoxy-beta-D-fructopyranos-1-yl)amine + O2 + H2O
Not balanced or not checked.
Compounds:
- (1-deoxy-D-fructos-1-yl)amine (MNXM1409476; chebi:228165), C6H14NO5, charge 1, SMILES [NH3+]CC(=O)[C@@H](O)[C@H](O)[C@H](O)CO
- an aldehyde (MNXM277; chebi:17478), CHO*, charge 0, SMILES [*]C=O
- H2O2 (MNXM732620; chebi:16240), H2O2, charge 0, SMILES [H]OO[H]
- an N-(1-deoxy-beta-D-fructopyranos-1-yl)amine (MNXM1561301; chebi:228143), C7H15NO5*, charge 1, SMILES [*]C[NH2+]C[C@@]1(O)OC[C@@H](O)[C@@H](O)[C@@H]1O
- O2 (MNXM735438; chebi:15379), O2, charge 0, SMILES O=O
- H2O (WATER; mnx:WATER), H2O, charge 0, SMILES [H]O[H]
EC numbers: 1.5.3.26 (fructosyl amine oxidase (fructosamine-forming))

The same reaction in each source database:
- Rhea 77879: an N-(1-deoxy-beta-D-fructopyranos-1-yl)amine + O2 + H2O = (1-deoxy-D-fructos-1-yl)amine + an aldehyde + H2O2
